Pathway figure: Integrated metabolic network of aromatic amino acid catabolism in the host-gut microbiota axis
Paper: Integrating host-microbiota metabolic networks: how aromatic amino acids shape immune homeostasis and affect disease progression. Yanan Zhang, et al. Cell Mol Immunol. 2026 Jun 1;23(7). PMC13315882, F1
Candidate Homo sapiens genes, from OCR of the figure and alias matching: IDO1, KYNU, KMO, TPH1, DDC, AANAT, ASMT, TH, PAH, DBH, HPD, PNMT

Caption: Integrated metabolic network of aromatic amino acid catabolism in the host-gut microbiota axis. The schematic illustrates the currently characterized metabolic pathways of aromatic amino acids within the gut microbiota and host cells. Microbial routes and the associated enzymes are depicted in blue, whereas host metabolic processes and their corresponding enzymes are shown in red
